Type-2-A-antigen (cpd36155) in ModelSEED biochemistry

formula C28H47N2O20R, charge 0; SMILES *O[C@@H]1O[C@H](CO)[C@@H](O[C@@H]2O[C@H](CO)[C@H](O)[C@H](O[C@H]3O[C@H](CO)[C@H](O)[C@H](O)[C@H]3NC(C)=O)[C@H]2O[C@@H]2O[C@@H](C)[C@@H](O)[C@@H](O)[C@@H]2O)[C@H](O)[C@H]1NC(C)=O

Synonyms: an A type 2 histo-blood group antigen; an N-acetyl-alpha-D-galactosaminyl-(1,3)-[alpha-L-fucosyl-(1,2)]-beta-D-galactosyl-(1,4)-N-acetyl-beta-D-glucosamine-(1->protein]

MetaCyc Type-2-A-antigen

Formed in:
- UDP-GalNAc + Type-2-H-Antigen <=> UDP + H+ + Type-2-A-antigen (rxn46855)
Consumed in:
- GDP-beta-L-fucose + Type-2-A-antigen <=> GDP + H+ + Antigen-ALey (rxn47919)